EC 1.8.1.B1: thioredoxin glutathione reductase (BRENDA) (part 1 of 4)
Synonyms: cTGR, DmTrxR, EgTGR, mTGR, SmTGR, TGR, thioredoxin glutathione reductase, thioredoxin-glutathione reductase, thioredoxin/glutathione reductase
BRENDA pathways: glutathione metabolism
KEGG pathways: Glutathione metabolism
MetaCyc pathways: glutathione-peroxide redox reactions; thioredoxin pathway

Protein:
- Mus musculus, Taenia crassiceps, Schistosoma mansoni, Bos taurus, Danio rerio, Gallus gallus, Homo sapiens, no activity in Caenorhabditis elegans, no activity in Canis familiaris, no activity in Drosophila melanogaster, no activity in Sus scrofa, Pan troglodytes, Rattus norvegicus, Takifugu rubripes, Tetraodon nigroviridis, Xenopus laevis, Drosophila melanogaster, Echinococcus granulosus, Schistosoma japonicum, Taenia solium, Fasciola gigantica, Schistosoma haematobium [Su 2005, Rendon 2004, Lea 2008, Sun 2005, Huang 2008, Bonilla 2008, Sayed 2008, Kuntz Angela 2007, Simeonov 2008, Angelucci 2008, Huang 2011, Cao 2013, Bonilla 2011, Guevara-Flores 2010, Song 2012, Wu 2017, Plancarte 2015, Li 2015, Gupta 2016, El Gendy 2013, Martinez-Gonzalez 2015, Changklungmoa 2015, Gaba 2014, Lyu 2020, Tripathi 2020]
- further papers [Kalita 2018a, Kalita 2019, Kalita 2018b, Rendon 2018, Guevara-Flores 2019]
- A0A3Q0KFL1; Schistosoma mansoni [Fata 2021]
- A0A6C0NKS2; Opisthorchis viverrini [Prum 2020]
- F8QQF4; Echinococcus granulosus [Saiz 2014]
- Q5DE05; Schistosoma japonicum [Li 2014]
- tgr (A8E0R8); Fasciola hepatica [Maggioli 2011]
- TGR (B5THG7); Schistosoma japonicum [Han 2012, Huang 2015]
- TGR (Q869D6), TGR (Q869D7); Echinococcus granulosus [Agorio 2003, Salinas 2004]
- TGR (Q869D7); Echinococcus granulosus [Salinas 2017]
- TGR (Q962Y6); Schistosoma mansoni [Alger 2002, Salinas 2004, Prast-Nielsen 2011, Huang 2015, Silvestri 2018]
- TXNRD3 (Q86VQ6); Homo sapiens [Brandstaedter 2018]
- Txnrd3 (Q99MD6); Mus musculus [Dobrovolska 2012]
- Txnrd3 (Q99MD6) (fragment; male BALB/c mice); Mus musculus [Jurado 2003]

Natural substrates and products:
- the parasite-specific enzyme thioredoxin glutathione reductase is a component of the defense system; Schistosoma mansoni [Lea 2008]
- 2 GSH + NADP+ -> GSSG + NADPH + H+; Schistosoma japonicum [Cao 2013, Song 2012]
- glutathione disulfide + NADPH + H+ -> 2 glutathione + NADP+; Opisthorchis viverrini, Echinococcus granulosus, Fasciola gigantica, Taenia crassiceps, Homo sapiens [Prum 2020, Salinas 2017, Kalita 2018b, Rendon 2018, Brandstaedter 2018]
- glutathione disulfide + NADPH + H+ -> 2 glutathione + NADP+ (the enzyme of the parasite essential for the survival of schistosomes in the mammalian host); Schistosoma mansoni [Lyu 2020]
- glutathione disulfide + NADPH + H+ -> 2 glutathione + NADP+ (the enzyme plays an essential role in maintaining the redox homeostasis and antioxidant defenses in the parasite Fasciola gigantica. Parasitic flukes have a limited set of antioxidant proteins in contrast to their mammalian hosts. In platyhelminthic parasites, the two systems (glutathione/glutaredoxin system and thioredoxin system) are replaced by a single system of a multifunctional flavin containing chimeric selenoenzyme known as thioredoxin glutathione reductase, which donates electrons to both thioredoxin disulfide and glutathione disulfide in these parasites); Fasciola gigantica [Kalita 2019]
- GSSG + NADPH + H+ -> GSH + NADP+; Schistosoma mansoni, Fasciola hepatica, Echinococcus granulosus, Taenia crassiceps, Schistosoma japonicum, Mus musculus [Huang 2011, Prast-Nielsen 2011, Maggioli 2011, Bonilla 2011, Guevara-Flores 2010, Song 2012, Dobrovolska 2012]
- thioredoxin + NADP+ -> thioredoxin disulfide + NADPH + H+; Schistosoma japonicum [Cao 2013]
- thioredoxin disulfide + NADPH + H+ -> thioredoxin + NADP+; Schistosoma mansoni, Fasciola hepatica, Echinococcus granulosus, Taenia crassiceps, Schistosoma japonicum, Mus musculus, Opisthorchis viverrini, Fasciola gigantica, Homo sapiens [Huang 2011, Prast-Nielsen 2011, Maggioli 2011, Bonilla 2011, Guevara-Flores 2010, Song 2012, Dobrovolska 2012, Prum 2020, Salinas 2017, Kalita 2019, Kalita 2018b, Rendon 2018, Brandstaedter 2018]
- thioredoxin disulfide + NADPH + H+ -> thioredoxin + NADP+ (the enzyme of the parasite essential for the survival of schistosomes in the mammalian host); Schistosoma mansoni [Lyu 2020]

Substrates and products:
- TGR promotes isomerization of disulfide bonds formed between glutathione peroxidase 4 and certain sperm proteins, generating a 46-kDa species containing glutathione peroxidase 4 from high molecular weight nonspecific cross-links; Mus musculus [Su 2005]
- low catalytic efficiency with H2O2; Taenia crassiceps [Guevara-Flores 2010]
- the glutathione reductase activity of TGR exhibits hysteretic behavior regulated by the [GSSG]/[GSH] ratio. This behavior is associated with glutathionylation by GSSG and abolished by deglutathionylation; Echinococcus granulosus [Bonilla 2008]
- 2-hydroxyethyl disulfide + NADPH + H+ -> ?; Schistosoma japonicum [Song 2012]
- 5,5'-dithio-bis(2-nitrobenzoic acid) + NADPH + H+ -> 5'-thionitrobenzoic acid + NADP+; Echinococcus granulosus [Wu 2017]
- 5,5'-dithiobis(2-nitrobenzoic acid) + NADPH + H+ -> 2-nitro-5-thiobenzoate + NADP+; Echinococcus granulosus, Schistosoma mansoni, Schistosoma japonicum, Fasciola hepatica, Taenia crassiceps, Taenia solium, Fasciola gigantica [Bonilla 2008, Alger 2002, Kuntz Angela 2007, Simeonov 2008, Angelucci 2008, Huang 2011, Prast-Nielsen 2011, Cao 2013, Maggioli 2011, Bonilla 2011, Guevara-Flores 2010, Han 2012, Song 2012, Plancarte 2015, Gupta 2016, El Gendy 2013, Saiz 2014, Changklungmoa 2015]
- 5,5'-dithiobis(2-nitrobenzoic acid) + NADPH + H+ -> 2-nitro-5-thiobenzoate + NADP+ (absolute specificity for NADPH as electron donor); Taenia crassiceps [Rendon 2004]
- 5,5'-dithiobis(2-nitrobenzoic acid) + NADPH + H+ -> ?; Mus musculus [Sun 2005]
- 5,5'-dithiobis(2-nitrobenzoic acid) + NADPH -> 2-nitro-5-thiobenzoate + NADP+; Echinococcus granulosus [Agorio 2003]
- 5,5'-dithiobis(2-nitrobenzoic acid) + NADPH -> ?; Schistosoma mansoni [Lea 2008]
- beta-hydroxyethyl disulfide + NADPH + H+ -> 2 2-sulfanylethan-1-ol + NADP+; Fasciola gigantica [Changklungmoa 2015]
- cytosolic thioredoxin + NADP+ <=> cytosolic thioredoxin disulfide + NADPH; Echinococcus granulosus [Bonilla 2008]
- glutaredoxin + NADPH + H+ -> ?; Schistosoma japonicum [Song 2012]
- glutathione disulfide + NADPH + H+ -> 2 glutathione + NADP+; Taenia solium, Schistosoma mansoni, Schistosoma japonicum, Schistosoma haematobium, Fasciola gigantica, Taenia crassiceps [Plancarte 2015, El Gendy 2013, Lyu 2020, Tripathi 2020, Kalita 2019, Guevara-Flores 2019]
- glutathione disulfide + NADPH + H+ -> 2 glutathione + NADP+ (enzyme displays hysteretic behavior); Fasciola gigantica [Gupta 2016]
- glutathione disulfide + NADPH + H+ -> 2 glutathione + NADP+ (the enzyme follows a two-site ping-pong bi bi kinetic mechanism, in which both substrates and products are bound in rapid equilibrium fashion); Taenia crassiceps [Rendon 2018]
- glutathione disulfide + NADPH + H+ -> glutathione + NADP+; Mus musculus, Echinococcus granulosus [Sun 2005, Wu 2017]
- glutathione-hydroxyethyl disulfide + NADPH + H+ -> glutathione + 2-sulfanylethan-1-ol + NADP+; Taenia solium [Plancarte 2015]
- GSSG + NADPH + H+ -> glutathione + NADP+; Schistosoma mansoni [Alger 2002, Angelucci 2008]
- GSSG + NADPH + H+ -> glutathione + NADP+ (absolute specificity for NADPH as electron donor); Taenia crassiceps [Rendon 2004]
- GSSG + NADPH + H+ -> GSH + NADP+; Drosophila melanogaster, Echinococcus granulosus, Schistosoma mansoni [Huang 2008, Agorio 2003, Bonilla 2008, Kuntz Angela 2007]
- hydroxyethyl disulfide + NADPH + H+ -> ?; Taenia crassiceps [Guevara-Flores 2010]
- insulin disulfide + NADPH + H+ -> insulin + NADP+; Taenia solium [Plancarte 2015]
- mitochondrial thioredoxin + NADP+ <=> mitochondrial thioredoxin disulfide + NADPH; Echinococcus granulosus [Bonilla 2008]
- oxidized insulin + NADPH + H+ -> reduced insulin + NADP+; Fasciola gigantica [Gupta 2016]
- thioredoxin + NADP+ -> thioredoxin disulfide + NADPH; Schistosoma mansoni [Kuntz Angela 2007]
- thioredoxin + NADP+ -> thioredoxin disulfide + NADPH + H+; Echinococcus granulosus [Bonilla 2008]
- thioredoxin disulfide + NADPH + H+ -> thioredoxin + NADP+; Mus musculus, Drosophila melanogaster, Echinococcus granulosus, Schistosoma mansoni, Taenia crassiceps, Schistosoma japonicum, Schistosoma haematobium [Sun 2005, Huang 2008, Agorio 2003, Alger 2002, Martinez-Gonzalez 2015, Lyu 2020, Tripathi 2020, Guevara-Flores 2019]
- thioredoxin disulfide + NADPH + H+ -> thioredoxin + NADP+ (Escherichia coli thioredoxin disulfide); Taenia solium [Plancarte 2015]
- thioredoxin disulfide + NADPH + H+ -> thioredoxin + NADP+ (the enzyme follows a two-site ping-pong bi bi kinetic mechanism, in which both substrates and products are bound in rapid equilibrium fashion); Taenia crassiceps [Rendon 2018]
- thioredoxin disulfide + NADPH -> thioredoxin + NADP+ (absolute specificity for NADPH as electron donor); Taenia crassiceps [Rendon 2004]

Cofactors:
- FAD; Schistosoma mansoni, Schistosoma japonicum, Echinococcus granulosus, Taenia crassiceps [Huang 2011, Prast-Nielsen 2011, Cao 2013, Bonilla 2011, Guevara-Flores 2010, Li 2014, Wu 2017, Salinas 2017]
- FAD (each catalytically active unit consists of three redox centers: FAD and an N-terminal Cys57/Cys62 redox-active disulfide from one monomer and a Cys489/Cys490 C-terminal redox-active disulfide from the second monomer); Drosophila melanogaster [Huang 2008]
- FAD (flavoprotein); Fasciola gigantica [Kalita 2018a]
- FAD (the FAD content of the recombinant enzyme is approximately 25%); Fasciola hepatica [Maggioli 2011]
- FAD (the flavin ring of FAD cofactor binds in a hydrophobic cleft formed by Cys154, Val157, Gly158, Cys159, Pro572, Phe474, and Pro443); Fasciola gigantica [Gupta 2016]
- NADP+; Schistosoma japonicum [Cao 2013]
- NADPH; Schistosoma mansoni, Fasciola hepatica, Echinococcus granulosus, Taenia crassiceps, Schistosoma japonicum, Mus musculus, Taenia solium, Fasciola gigantica [Huang 2011, Prast-Nielsen 2011, Maggioli 2011, Bonilla 2011, Guevara-Flores 2010, Han 2012, Song 2012, Dobrovolska 2012, Wu 2017, Plancarte 2015, El Gendy 2013, Saiz 2014, Martinez-Gonzalez 2015, Changklungmoa 2015]
- NADPH (nicotinamide moiety binds up in the hydrophobic cleft formed by Val348, Ile266, Pro264,Val292, Met315, Val316, and Pro349, etc. and the diphosphate forms H-bond with Ile391, Ser318, and Arg317. The ribose sugar formes H-bonds with Arg262, Arg322, and Tyr296); Fasciola gigantica [Gupta 2016]

Metals and ions:
- selenoprotein; Schistosoma japonicum [Song 2012]
- selenium (Sec-containing redox center. The selenium content of wild-type enzyme and C519S mutant enzyme and C574S mutant enzyme is 17%, 15%, and 15%); Echinococcus granulosus [Salinas 2017]
- selenium (glutathione reductase and thioredoxin reductase activities are dependent on the Sec-containing redox center. The activity loss caused by the Sec-to-Cys mutation can be partially compensated by a Cys-to-Sec mutation of the neighboring residue, indicating that Sec can support catalysis at this alternative position); Echinococcus granulosus [Bonilla 2008]
- selenium (role of selenocysteine in maintaining structure-function); Fasciola gigantica [Kalita 2018a]
- selenium (selenocysteine protein); Schistosoma mansoni [Alger 2002]
- selenium (selenoenzyme); Schistosoma mansoni, Schistosoma japonicum, Schistosoma haematobium [Tripathi 2020]
- selenium (selenoprotein); Schistosoma mansoni, Homo sapiens [Lyu 2020, Brandstaedter 2018]

Inhibitors (-):
- the recombinant plasmid DNA vaccine pVAX1/SjTGR lowers enzymatic activity in vivo and in vitro; Schistosoma japonicum [Cao 2013]
- (2-oxido-1,2,5-oxadiazole-3,4-diyl)bis(2-furylmethanone); Schistosoma mansoni [Sayed 2008, Simeonov 2008]
- (2-oxido-1,2,5-oxadiazole-3,4-diyl)bis(2-thienylmethanone); Schistosoma mansoni [Sayed 2008, Simeonov 2008]
- (2-oxido-1,2,5-oxadiazole-3,4-diyl)bis[(1,3-dimethyl-1H-pyrazol-4-yl)methanone]; Schistosoma mansoni [Sayed 2008, Simeonov 2008]
- (2-oxido-1,2,5-oxadiazole-3,4-diyl)bis[(4-methoxyphenyl)methanone]; Schistosoma mansoni [Sayed 2008, Simeonov 2008]
- (3R,5R,8R) 5-(((3-carboxy-4-nitrophenyl)disulfanyl)methyl)tetrahydro-2H-thiazolo[4,3-b]thiazole-3-carboxylic acid; Echinococcus granulosus [Saiz 2014]
- 1,3,4-oxadiazole-2-sulfone (shows potent schistomicidal activity (LD50 above 0.01 mM) against Schistosoma mansoni, Schistosoma japonicum and Schistosoma hematobium, particularly against immature flukes. The compounds exceeds the standard set by WHO for antischistosome lead compounds. Kills schistosomes within 1 h of administration); Schistosoma haematobium, Schistosoma japonicum, Schistosoma mansoni [Tripathi 2020]
- 1,8-naphthyridine-2 carboxylate (mixed inhibition. 1,8-Naphthyridine-2 carboxylate prevents Tyr296 from rotating, a process necessary for NADPH binding and enzyme reduction. It inhibits by stabilizing a protein conformation whose affinity for NADPH is greatly reduced); Schistosoma mansoni [Silvestri 2018]
- 2-((4-chlorophenyl)sulfonal)-6-methoxy-3-nitropyridine (shows potent schistomicidal activity (LD50 above 0.01 mM) against Schistosoma mansoni, Schistosoma japonicum and Schistosoma hematobium, particularly against immature flukes. Kills schistosomes within 1 h of administration); Schistosoma haematobium, Schistosoma japonicum, Schistosoma mansoni [Tripathi 2020]
- 2-(4-chlorobenzene-1-sulfonyl)-6-methoxy-3-nitropyridine; Schistosoma mansoni [Lyu 2020]
- 2-(4-chlorophenoxy)-6-methyl-2,3-dihydro-1,3,2-diazaphosphinin-4(1H)-one 2-oxide; Schistosoma mansoni [Simeonov 2008]
- 2-(4-ethoxyphenoxy)-6-methyl-2,3-dihydro-1,3,2-diazaphosphinin-4(1H)-one 2-oxide; Schistosoma mansoni [Simeonov 2008]
- 3-bromo-5-butoxy-6H-anthra[1,9-cd]isoxazol-6-one; Schistosoma mansoni [Simeonov 2008]
- 3-DAP (0.05 mM, complete inhibition); Schistosoma mansoni [Kuntz Angela 2007]
- 4-aminopiazthiole (inhibit the enzyme in a NADPH-dependent manner, and the inhibition appears to be irreversible even upon extensive dilution of the inhibited protein); Schistosoma mansoni [Fata 2021]
- 4-chloro-5-[4-(hydroxymethyl)-1H-1,2,3-triazol-1-yl]-2-phenylpyridazin-3(2H)-one; Schistosoma mansoni [Lyu 2020]
- 4-chloro-5-[4-(hydroxymethyl)-1H-1,2,3-triazol-1-yl]-2-phenylpyridazin-3(2H)-one (at 0.010 microM, 100 % larval death at 48 hours); Schistosoma mansoni [Li 2015]
- 4-phenyl-1,2,5-oxadiazole-3-carbonitrile 2-oxide; Schistosoma mansoni [Sayed 2008, Simeonov 2008]
- 4-vinylguaiacol; Taenia crassiceps [Guevara-Flores 2019]
- 5-(((3-carboxy-4-nitrophenyl)disulfanyl)methyl) (2RS,5RS)-3,3a-dihydro-benzo[d]thiazolo[4,3-b]thiazole; Echinococcus granulosus [Saiz 2014]
- 5-[[3-(trifluoromethyl)anilino]methyl]quinolin-8-ol; Schistosoma mansoni [Lyu 2020]
- 5-bromo-N-ethyl-3,4-dinitrothiophen-2-amine (at 0.005 microM, 100 % larval death at 48 hours); Schistosoma mansoni [Li 2015]
- 5-chloro-N-[4-[ethyl(phenyl)sulfamoyl]phenyl]-2-(methanesulfonyl)pyrimidine-4-carboxamide; Schistosoma mansoni [Lyu 2020]
- 6-methyl-2-phenoxy-2,3-dihydro-1,3,2-diazaphosphinin-4(1H)-one 2-oxide; Schistosoma mansoni [Simeonov 2008]
- 6-nitro-1H-1-benzothiophene-1,1-dione; Schistosoma mansoni [Lyu 2020]
- 6-nitro-1H-1-benzothiophene-1,1-dione (at 0.010 microM, 100 % larval death at 48 hours); Schistosoma mansoni [Li 2015]
- 6-nitrobenzo[b]thiophene-1,1-dioxide (shows potent schistomicidal activity (LD50 above 0.01 mM) against Schistosoma mansoni, Schistosoma japonicum and Schistosoma hematobium, particularly against immature flukes. The compounds exceeds the standard set by WHO for antischistosome lead compounds. Kills schistosomes within 1 h of administration); Schistosoma haematobium, Schistosoma japonicum, Schistosoma mansoni [Tripathi 2020]
- 7-[(4-methoxyphenyl)[(4-methylpyridin-2-yl)amino]methyl]-2-methylquinolin-8-ol; Schistosoma mansoni [Lyu 2020]
- [mu-[1-(hydroxy-1kappaO)-2-(sulfanyl-1kappaS)pyridin-1-iumato(2-)]]-[mu-[1-(hydroxy-2kappaO)-2-(sulfanyl-1kappaS)pyridin-1-iumato(2-)]]bis(triphenylphosphane)digold (a single gold atom binds to Cys519 and Cys573 in the AuI-enzyme complex. 7580% inhibition of thioredoxin and glutathione reductase activities is achieved at a 1:1 concentration ratio of inhibitor:enzyme); Echinococcus granulosus [Wu 2017]
- AuI-pyridine-2-thiol N-oxide (a potent inhibitor that achieves 75% inhibition at a 1:1 thioredoxin glutathione reductase:Au ratio and efficiently kills Echinococcus granulosus in vitro); Echinococcus granulosus [Salinas 2017]
- auranofin; Taenia crassiceps, Schistosoma mansoni [Rendon 2004, Alger 2002, Huang 2011]
- auranofin (0.05 mM, complete inhibition); Schistosoma mansoni [Kuntz Angela 2007]
- auranofin (auranofin at 0.005 mg/ml (0.0074 mM) reduces 57.1% of the thioredoxin reductase activity and 71% of the glutathione reductase activity in the Schistosoma japonicum adult worms); Schistosoma japonicum [Song 2012]
- auranofin (both cytolsolic and mitochondrial isoform); Taenia solium [Plancarte 2015]
- auranofin (complete inhibition at 0.7 nM); Taenia crassiceps [Guevara-Flores 2010]
- auranofin (inhibition in a dose-dependent manner. The inhibitor expresses a lethal toxic effect on both newly excysted juveniles and adult worms of Opisthorchis viverrini in vitro); Opisthorchis viverrini [Prum 2020]
- auranofin (the TGR inhibitor, killes larval worms in vitro); Echinococcus granulosus [Bonilla 2008]
- auranofin (very potent inhibitor, nearly compete inhibition at 0.01 mM); Schistosoma mansoni [Prast-Nielsen 2011]
- aurothioglucose (0.05 mM, complete inhibition); Schistosoma mansoni [Kuntz Angela 2007]
- aurothiomalate (0.05 mM, complete inhibition); Schistosoma mansoni [Kuntz Angela 2007]
- bis-demethoxycurcumin (inhibits in the micromolar concentration range); Taenia crassiceps [Guevara-Flores 2019]
- CDE16-2 (0.05 mM, 98% inhibition); Schistosoma mansoni [Kuntz Angela 2007]
- CDE4 (0.05 mM, 99% inhibition); Schistosoma mansoni [Kuntz Angela 2007]
- curcumin (time-dependent process. An intermediary compound of curcumin oxidation, probably spiroepoxide, is responsible. Preincubation of curcumin in the presence of NADPH results in the loss of its inhibitory ability. Preincubation of curcumin with sulfhydryl compounds fully protected the enzyme from inhibition); Taenia crassiceps [Guevara-Flores 2019]
- demethoxycurcumin (inhibits in the micromolar concentration range); Taenia crassiceps [Guevara-Flores 2019]
- diethyl (3-bromo-6-oxo-6H-anthra[1,9-cd]isoxazol-5-yl)propanedioate; Schistosoma mansoni [Simeonov 2008]
- diethyl 2-(3-bromo-6-oxo-6H-anthra[1,9-cd][1,2]oxazol-4-yl)-3-oxobutanedioate; Schistosoma mansoni [Lyu 2020]
- dimethyl (3-bromo-6-oxo-6H-anthra[1,9-cd]isoxazol-5-yl)propanedioate; Schistosoma mansoni [Simeonov 2008]
- ferulic acid; Taenia crassiceps [Guevara-Flores 2019]
- ferulic aldehyde; Taenia crassiceps [Guevara-Flores 2019]
- feruloylmethane; Taenia crassiceps [Guevara-Flores 2019]
- furoxan; Schistosoma mansoni [Huang 2011]
- furoxan (i.e. oxadiazole-3-carbonitrile-2-oxide, potent inhibitor); Schistosoma mansoni [Prast-Nielsen 2011]
- glutathione disulfide (substrate inhibition at moderate or high concentrations. Noncompetitive mode of inhibition in which the disulfide behaves as an affinity label-like reagent through its binding and reduction at an alternative site, leading the enzyme into an inactive state); Taenia crassiceps [Rendon 2018]
- indole-3-carbinol (inhibit the enzyme in a NADPH-dependent manner, and the inhibition appears to be irreversible even upon extensive dilution of the inhibited protein); Schistosoma mansoni [Fata 2021]
- JD159 (0.05 mM, complete inhibition); Schistosoma mansoni [Kuntz Angela 2007]
- LS826 (0.05 mM, 95% inhibition); Schistosoma mansoni [Kuntz Angela 2007]
- methyl (5-[1-[(tert-butoxycarbonyl)amino]-2-phenylethyl]-1,3,4-oxadiazole-2-sulfonyl)acetate; Schistosoma mansoni [Lyu 2020]
- NADP+; Taenia crassiceps [Rendon 2018]
- naphthazarin (0.05 mM, complete inhibition); Schistosoma mansoni [Kuntz Angela 2007]
- NOC-7 (i.e. 1-hydroxy-2-oxo-3-(N-3-methyl-aminopropyl)-3-methyl-1-triazene, complete inhibition at 0.1 mM); Echinococcus granulosus [Bonilla 2011]
- OPZ (0.05 mM, 87% inhibition); Schistosoma mansoni [Kuntz Angela 2007]
- P-1,3-benzothiazol-2-yl-N-(2-fluorophenyl)-P-phenylphosphinic amide; Schistosoma mansoni [Sayed 2008, Simeonov 2008]
- P-1,3-benzothiazol-2-yl-N-(5-chloropyridin-2-yl)-P-phenylphosphinic amide; Schistosoma mansoni [Sayed 2008, Simeonov 2008]
- P-1,3-benzothiazol-2-yl-P-phenyl-N-1,3-thiazol-2-ylphosphinic amide; Schistosoma mansoni [Sayed 2008, Simeonov 2008]
- PAT (0.05 mM, complete inhibition); Schistosoma mansoni [Kuntz Angela 2007]
- potassium antimony tartrate; Schistosoma mansoni [Huang 2011]
- pyrazine-3-one (shows potent schistomicidal activity (LD50 above 0.01 mM) against Schistosoma mansoni, Schistosoma japonicum and Schistosoma hematobium, particularly against immature flukes. The compounds exceeds the standard set by WHO for antischistosome lead compounds. Kills schistosomes within 1 h of administration); Schistosoma haematobium, Schistosoma japonicum, Schistosoma mansoni [Tripathi 2020]
- RMA35 (0.05 mM, 98% inhibition); Schistosoma mansoni [Kuntz Angela 2007]
- vanillic acid; Taenia crassiceps [Guevara-Flores 2019]
- Vanillin; Taenia crassiceps [Guevara-Flores 2019]

References:
[Su 2005] Su, D.; Novoselov, S.V.; Sun, Q.A.; Moustafa, M.E.; Zhou, Y.; Oko, R.; Hatfield, D.L.; Gladyshev, V.N. Mammalian selenoprotein thioredoxin/glutathione reductase: roles in disulfide bond formation and sperm maturation (2005), J. Biol. Chem., 280, 26491-26498.
[Rendon 2004] Rendon, J.L.; del Arenal, I.P.; Guevara-Flores, A.; Uribe, A.; Plancarte, A.; Mendoza-Hernandez, G. Purification, characterization and kinetic properties of the multifunctional thioredoxin-glutathione reductase from Taenia crassiceps metacestode (cysticerci) (2004), Mol. Biochem. Parasitol., 133, 61-69.
[Lea 2008] Lea, W.A.; Jadhav, A.; Rai, G.; Sayed, A.A.; Cass, C.L.; Inglese, J.; Williams, D.L.; Austin, C.P.; Simeonov, A. A 1,536-well-based kinetic HTS assay for inhibitors of Schistosoma mansoni thioredoxin glutathione reductase (2008), Assay Drug Dev. Technol., 6, 551-555.
[Sun 2005] Sun, Q.A.; Su, D.; Novoselov, S.V.; Carlson, B.A.; Hatfield, D.L.; Gladyshev, V.N. Reaction mechanism and regulation of mammalian thioredoxin/glutathione reductase (2005), Biochemistry, 44, 14528-14537.
[Huang 2008] Huang, H.H.; Arscott, L.D.; Ballou, D.P.; Williams, C.H. Acid-base catalysis in the mechanism of thioredoxin reductase from Drosophila melanogaster (2008), Biochemistry, 47, 1721-1731.
[Agorio 2003] Agorio, A.; Chalar, C.; Cardozo, S.; Salinas, G. Alternative mRNAs arising from trans-splicing code for mitochondrial and cytosolic variants of Echinococcus granulosus thioredoxin glutathione reductase (2003), J. Biol. Chem., 278, 12920-12928.
[Jurado 2003] Jurado, J.; Prieto-Alamo, M.J.; Madrid-Risquez, J.; Pueyo, C. Absolute gene expression patterns of thioredoxin and glutaredoxin redox systems in mouse (2003), J. Biol. Chem., 278, 45546-45554.
[Bonilla 2008] Bonilla, M.; Denicola, A.; Novoselov, S.V.; Turanov, A.A.; Protasio, A.; Izmendi, D.; Gladyshev, V.N.; Salinas, G. Platyhelminth mitochondrial and cytosolic redox homeostasis is controlled by a single thioredoxin glutathione reductase and dependent on selenium and glutathione (2008), J. Biol. Chem., 283, 17898-17907.
[Alger 2002] Alger, H.M.; Williams, D.L. The disulfide redox system of Schistosoma mansoni and the importance of a multifunctional enzyme, thioredoxin glutathione reductase (2002), Mol. Biochem. Parasitol., 121, 129-139.
[Sayed 2008] Sayed, A.A.; Simeonov, A.; Thomas, C.J.; Inglese, J.; Austin, C.P.; Williams, D.L. Identification of oxadiazoles as new drug leads for the control of schistosomiasis (2008), Nat. Med., 14, 407-412.
[Kuntz Angela 2007] Kuntz Angela, N.; Davioud-Charvet, E.; Sayed Ahmed, A.; Califf Lindsay, L.; Dessolin, J.; Arner Elias, S.J.; Williams David, L. Thioredoxin glutathione reductase from Schistosoma mansoni: an essential parasite enzyme and a key drug target (2007), PLoS Med., 4, e206.
[Simeonov 2008] Simeonov, A.; Jadhav, A.; Sayed, A.A.; Wang, Y.; Nelson, M.E.; Thomas, C.J.; Inglese, J.; Williams, D.L.; Austin, C.P. Quantitative high-throughput screen identifies inhibitors of the Schistosoma mansoni redox cascade (2008), PLoS Negl. Trop. Dis., 2, e127.
[Angelucci 2008] Angelucci, F.; Miele, A.E.; Boumis, G.; Dimastrogiovanni, D.; Brunori, M.; Bellelli, A. Glutathione reductase and thioredoxin reductase at the crossroad: the structure of Schistosoma mansoni thioredoxin glutathione reductase (2008), Proteins, 72, 936-945.
[Salinas 2004] Salinas, G.; Selkirk, M.E.; Chalar, C.; Maizels, R.M.; Fernandez, C. Linked thioredoxin-glutathione systems in platyhelminths (2004), Trends Parasitol., 20, 340-346.
[Huang 2011] Huang, H.H.; Day, L.; Cass, C.L.; Ballou, D.P.; Williams, C.H.; Williams, D.L. Investigations of the catalytic mechanism of thioredoxin glutathione reductase from Schistosoma mansoni (2011), Biochemistry, 50, 5870-5882.
[Prast-Nielsen 2011] Prast-Nielsen, S.; Huang, H.H.; Williams, D.L. Thioredoxin glutathione reductase: its role in redox biology and potential as a target for drugs against neglected diseases (2011), Biochim. Biophys. Acta, 1810, 1262-1271.
[Cao 2013] Cao, Y.; Zhao, B.; Han, Y.; Zhang, J.; Li, X.; Qiu, C.; Wu, X.; Hong, Y.; Ai, D.; Lin, J.; Fu, Z. Gene gun bombardment with DNA-coated golden particles enhanced the protective effect of a DNA vaccine based on thioredoxin glutathione reductase of Schistosoma japonicum (2013), BioMed Res. Int., 2013, 952416.
[Maggioli 2011] Maggioli, G.; Silveira, F.; Martin-Alonso, J.M.; Salinas, G.; Carmona, C.; Parra, F. A recombinant thioredoxin-glutathione reductase from Fasciola hepatica induces a protective response in rabbits (2011), Exp. Parasitol., 129, 323-330.
[Bonilla 2011] Bonilla, M.; Denicola, A.; Marino, S.M.; Gladyshev, V.N.; Salinas, G. Linked thioredoxin-glutathione systems in platyhelminth parasites: alternative pathways for glutathione reduction and deglutathionylation (2011), J. Biol. Chem., 286, 4959-4967.
[Guevara-Flores 2010] Guevara-Flores, A.; Del Arenal, I.P.; Mendoza-Hernandez, G.; Pardo, J.P.; Flores-Herrera, O.; Rendon, J.L. Mitochondrial thioredoxin-glutathione reductase from larval Taenia crassiceps (Cysticerci) (2010), J. Parasitol. Res., 2010, 2010.
[Han 2012] Han, Y.; Zhang, M.; Hong, Y.; Zhu, Z.; Li, D.; Li, X.; Fu, Z.; Lin, J. Characterization of thioredoxin glutathione reductase in Schiotosoma japonicum (2012), Parasitol. Int., 61, 475-480.
[Song 2012] Song, L.; Li, J.; Xie, S.; Qian, C.; Wang, J.; Zhang, W.; Yin, X.; Hua, Z.; Yu, C. Thioredoxin glutathione reductase as a novel drug target: evidence from Schistosoma japonicum (2012), PLoS ONE, 7, e31456.
[Dobrovolska 2012] Dobrovolska, O.; Shumilina, E.; Gladyshev, V.N.; Dikiy, A. Structural analysis of glutaredoxin domain of Mus musculus thioredoxin glutathione reductase (2012), PLoS ONE, 7, e52914.
[Li 2014] Li, Y.; Wu, Q.; Peng, Y.; Huang, F.; Li, X.; Chen, L.; Shi, D.; Zhou, X.; Fan, X. Expression, crystallization and preliminary X-ray diffraction analysis of thioredoxin glutathione reductase from Schistosoma japonicum in complex with FAD (2014), Acta Crystallogr. Sect. F, 70, 92-96 .
[Wu 2017] Wu, Z.; Hou, Y.; Dai, Z.; Hu, C.A.; Wu, G. Metabolism, nutrition, and redox signaling of hydroxyproline (2017), Antioxid. Redox Signal., 30, 674-682.
[Plancarte 2015] Plancarte, A.; Nava, G. Purification and kinetic analysis of cytosolic and mitochondrial thioredoxin glutathione reductase extracted from Taenia solium cysticerci (2015), Exp. Parasitol., 149, 65-73 .
[Li 2015] Li, T.; Ziniel, P.D.; He, P.Q.; Kommer, V.P.; Crowther, G.J.; He, M.; Liu, Q.; Van Voorhis, W.C.; Williams, D.L.; Wang, M.W. High-throughput screening against thioredoxin glutathione reductase identifies novel inhibitors with potential therapeutic value for schistosomiasis (2015), Infect. Dis. Poverty, 4, 40 .
[Gupta 2016] Gupta, A.; Kesherwani, M.; Velmurugan, D.; Tripathi, T. Fasciola gigantica thioredoxin glutathione reductase Biochemical properties and structural modeling (2016), Int. J. Biol. Macromol., 89, 152-160 .
[El Gendy 2013] El Gendy, A.; Rabie, I.; El Deeb, S.; El Amir, A. Importance of Schistosoma mansoni thioredoxin glutathione reductase 1- evaluation of its role in schistosomiasis diagnosis in human (2013), J. Med. Sci., 13, 635-646 .
[Saiz 2014] Saiz, C.; Castillo, V.; Fontan, P.; Bonilla, M.; Salinas, G.; Rodriguez-Haralambides, A.; Mahler, S.G. Discovering Echinococcus granulosus thioredoxin glutathione reductase inhibitors through site-specific dynamic combinatorial chemistry (2014), Mol. Divers., 18, 1-12 .
[Huang 2015] Huang, J.; Hua, W.; Li, J.; Hua, Z. Molecular docking to explore the possible binding mode of potential inhibitors of thioredoxin glutathione reductase (2015), Mol. Med. Rep., 12, 5787-5795 .
[Martinez-Gonzalez 2015] Martinez-Gonzalez, J.J.; Guevara-Flores, A.; Rendon, J.L.; Sosa-Peinado, A.; Del Arenal Mena, I.P. Purification and characterization of Taenia crassiceps cysticerci thioredoxin insight into thioredoxin-glutathione-reductase (TGR) substrate recognition (2015), Parasitol. Int., 64, 194-201 .
[Changklungmoa 2015] Changklungmoa, N.; Kueakhai, P.; Sangpairoj, K.; Chaichanasak, P.; Jaikua, W.; Riengrojpitak, S.; Sobhon, P.; Chaithirayanon, K. Molecular cloning and characterization of Fasciola gigantica thioredoxin-glutathione reductase (2015), Parasitol. Res., 114, 2119-2127 .
[Gaba 2014] Gaba, S.; Jamal, S.; Drug Discovery Consortium, O.; Scaria, V. Cheminformatics models for inhibitors of Schistosoma mansoni thioredoxin glutathione reductase (2014), Sci. World J., 2014, 957107 .
[Silvestri 2018] Silvestri, I.; Lyu, H.; Fata, F.; Boumis, G.; Miele, A.E.; Ardini, M.; Ippoliti, R.; Bellelli, A.; Jadhav, A.; Lea, W.A.; Simeonov, A.; Cheng, Q.; Arner, E.S.J.; Thatcher, G.R.J.; Petukhov, P.A.; Williams, D.L.; Angelucci, F. Fragment-based discovery of a regulatory site in thioredoxin glutathione reductase acting as ''Doorstop'' for NADPH Entry (2018), ACS Chem. Biol., 13, 2190-2202 .
[Lyu 2020] Lyu, H.; Petukhov, P.A.; Banta, P.R.; Jadhav, A.; Lea, W.A.; Cheng, Q.; Arner, E.S.J.; Simeonov, A.; Thatcher, G.R.J.; Angelucci, F.; Williams, D.L. Characterization of lead compounds targeting the selenoprotein thioredoxin glutathione reductase for treatment of Schistosomiasis (2020), ACS Infect. Dis., 6, 393-405 .
[Tripathi 2020] Tripathi, T.; Chetri, P.B. Potent inhibitors of thioredoxin glutathione reductase grail of anti-Schistosome drug within reach? (2020), ACS Infect. Dis., 6, 893-895 .
[Fata 2021] Fata, F.; Silvestri, I.; Ardini, M.; Ippoliti, R.; Di Leandro, L.; Demitri, N.; Polentarutti, M.; Di Matteo, A.; Lyu, H.; Thatcher, G.R.J.; Petukhov, P.A.; Williams, D.L.; Angelucci, F. Probing the surface of a parasite drug target thioredoxin glutathione reductase using small molecule fragments (2021), ACS Infect. Dis., 7, 1932-1944 .
[Prum 2020] Prum, S.; Plumworasawat, S.; Chaiyadet, S.; Saichua, P.; Thanan, R.; Laha, T.; Laohaviroj, M.; Sripa, B.; Suttiprapa, S. Characterization and in vitro functional analysis of thioredoxin glutathione reductase from the liver fluke Opisthorchis viverrini (2020), Acta Trop., 210, 105621 .
[Salinas 2017] Salinas, G.; Gao, W.; Wang, Y.; Bonilla, M.; Yu, L.; Novikov, A.; Virginio, V.G.; Ferreira, H.B.; Vieites, M.; Gladyshev, V.N.; Gambino, D.; Dai, S. The enzymatic and structural basis for inhibition of Echinococcus granulosus thioredoxin glutathione reductase by gold(I) (2017), Antioxid. Redox Signal., 27, 1491-1504 .
[Kalita 2018a] Kalita, P.; Shukla, H.; Gadhave, K.; Giri, R.; Tripathi, T. Role of the glutaredoxin domain and FAD in the stabilization of thioredoxin glutathione reductase (2018), Arch. Biochem. Biophys., 656, 38-45 .
[Kalita 2019] Kalita, P.; Shukla, H.; Das, K.C.; Tripathi, T. Conserved Arg451 residue is critical for maintaining the stability and activity of thioredoxin glutathione reductase (2019), Arch. Biochem. Biophys., 674, 108098 .
[Kalita 2018b] Kalita, P.; Shukla, H.; Shukla, R.; Tripathi, T. Biochemical and thermodynamic comparison of the selenocysteine containing and non-containing thioredoxin glutathione reductase of Fasciola gigantica (2018), Biochim. Biophys. Acta Gen. Subj., 1862, 1306-1316 .
[Rendon 2018] Rendon, J.L.; Miranda-Leyva, M.; Guevara-Flores, A.; Martinez-Gonzalez, J.J.; Del Arenal, I.P.; Flores-Herrera, O.; Pardo, J.P. Insight into the mechanistic basis of the hysteretic-like kinetic behavior of thioredoxin-glutathione reductase (TGR) (2018), Enzyme Res., 2018, 3215462 .
[Brandstaedter 2018] Brandstaedter, C.; Fritz-Wolf, K.; Weder, S.; Fischer, M.; Hecker, B.; Rahlfs, S.; Becker, K. Kinetic characterization of wild-type and mutant human thioredoxin glutathione reductase defines its reaction and regulatory mechanisms (2018), FEBS J., 285, 542-558 .
[Guevara-Flores 2019] Guevara-Flores, A.; Martinez-Gonzalez, J.J.; Herrera-Juarez, A.M.; Rendon, J.L.; Gonzalez-Andrade, M.; Torres Duran, P.V.; Enriquez-Habib, R.G.; Del Arenal Mena, I.P. Effect of curcuminoids and curcumin derivate products on thioredoxin-glutathione reductase from Taenia crassiceps cysticerci. Evidence suggesting a curcumin oxidation product as a suitable inhibitor (2019), PLoS ONE, 14, e0220098 .